3-Dehydro-6-deoxoteasterone (cpd14536) in ModelSEED biochemistry

formula C28H48O3, charge 0, mass 432.0; SMILES CC(C)[C@H](C)[C@@H](O)[C@H](O)[C@@H](C)[C@H]1CC[C@H]2[C@@H]3CC[C@H]4CC(=O)CC[C@]4(C)[C@H]3CC[C@]12C; InChIKey URNVSZVQLKHKDE-WAFXAADMSA-N

Synonyms: (22R,23R)-22,23-dihydroxy-5alpha-campestan-3-one; (22R,23R,24S)-22,23-dihydroxy-5alpha-ergostan-3-one; (5alpha,22R,23R,24S)-22,23-dihydroxyergostan-3-one; 3-oxo-campestan-22R,23R-diol; dehydro-deoxoteasterone

KEGG C15800; MetaCyc CPD-717; ChEBI 20710

Formed in:
- 6-Deoxoteasterone => 2 H+ + 3-Dehydro-6-deoxoteasterone (rxn07282, EC 1.14.-.-)
- 6-Deoxotyphasterol => 2 H+ + 3-Dehydro-6-deoxoteasterone (rxn07305)
- 22alpha-Hydroxy-5alpha-campestan-3-one => 3-Dehydro-6-deoxoteasterone (rxn11687, EC 1.14.13.112)
- NADPH + O2 + H+ + 22alpha-Hydroxy-5alpha-campestan-3-one => H2O + NADP + 3-Dehydro-6-deoxoteasterone (rxn21400, EC 1.14.13.112)
- 3-Dehydro-6-deoxoteasterone [inside] <=> 3-Dehydro-6-deoxoteasterone [outside] (rxn32959)
- H2O + 22alpha-Hydroxy-5alpha-campestan-3-one <=> 2 H+ + 3-Dehydro-6-deoxoteasterone (rxn33771, EC 1.14.-.-)
- O2 + 22alpha-Hydroxy-5alpha-campestan-3-one + Reduced flavin <=> H2O + H+ + Flavin + 3-Dehydro-6-deoxoteasterone (rxn40729, EC 1.14.14.147)
- 6-Deoxotyphasterol + Acceptor <=> 3-Dehydro-6-deoxoteasterone + Donor-H2 (rxn46427)
- 6-Deoxoteasterone + Acceptor <=> 3-Dehydro-6-deoxoteasterone + Donor-H2 (rxn47194)
- O2 + 22alpha-Hydroxy-5alpha-campestan-3-one + reduced [NADPH--hemoprotein reductase] <=> H2O + H+ + 3-Dehydro-6-deoxoteasterone + oxidized [NADPH--hemoprotein reductase] (rxn49785)
- O2 + 6-Deoxoteasterone + reduced [NADPH--hemoprotein reductase] <=> 2 H2O + H+ + 3-Dehydro-6-deoxoteasterone + oxidized [NADPH--hemoprotein reductase] (rxn56829)
- O2 + 6-Deoxoteasterone + Reduced flavin <=> 2 H2O + H+ + Flavin + 3-Dehydro-6-deoxoteasterone (rxn59663)
Consumed in:
- O2 + 3-Dehydro-6-deoxoteasterone => H2O + 3-Dehydroteasterone (rxn07289, EC 1.14.-.-)
- 3-Dehydro-6-deoxoteasterone => 2 H+ + (22R,23R)-22,23-Dihydroxy-campest-4-en-3-one (rxn15704)
- NADPH + O2 + 3-Dehydro-6-deoxoteasterone => H2O + NADP + H+ + 3-Dehydroteasterone (rxn21917)
- 2 O2 + 2 Reduced flavoprotein + 3-Dehydro-6-deoxoteasterone <=> 3 H2O + 2 Oxidized flavoprotein + 3-Dehydroteasterone (rxn39811)
- 3-Dehydro-6-deoxoteasterone + Acceptor <=> (22R,23R)-22,23-Dihydroxy-campest-4-en-3-one + Donor-H2 (rxn41025)
- O2 + 3-Dehydro-6-deoxoteasterone + Reduced flavin <=> H2O + H+ + Flavin + 3-dehydro-6-hydroxyteasterone (rxn45961)
- O2 + 3-Dehydro-6-deoxoteasterone + reduced [NADPH--hemoprotein reductase] <=> H2O + H+ + 3-dehydro-6-hydroxyteasterone + oxidized [NADPH--hemoprotein reductase] (rxn56820)
- NADP + 3-Dehydro-6-deoxoteasterone <=> NADPH + H+ + (22R,23R)-22,23-Dihydroxy-campest-4-en-3-one (rxn56830)
- 2 O2 + 3-Dehydro-6-deoxoteasterone + 2 reduced [NADPH--hemoprotein reductase] <=> 3 H2O + 2 H+ + 3-Dehydroteasterone + 2 oxidized [NADPH--hemoprotein reductase] (rxn56840)
- 2 O2 + 3-Dehydro-6-deoxoteasterone + 2 Reduced flavin <=> 3 H2O + 2 H+ + 2 Flavin + 3-Dehydroteasterone (rxn58397)